Organism: Homo sapiens

Regulation collected from pathway and interaction resources:
- BMPR2 (Bone morphogenetic protein receptor type-2) acts on [this gene product] [HPRD, PhosphoPoint; PMID 15188402]
- Signalling regulators without a cited paper, each activates [this gene product]: MAPK1, MAPK3 [Wang]
- Signalling regulators without a cited paper, each acts on [this gene product]: TRIM24 [PhosphoPoint]
- E2F4 (Transcription factor E2F4) regulates transcription of [this gene product] [HTRIdb; PMID 17531812]
- PPARA (Peroxisome proliferator-activated receptor alpha) represses transcription of [this gene product] [ExTRI, NTNU.Curated; PMID 23685729]
- TFAP2A (Transcription factor AP-2-alpha) induces transcription of [this gene product] [SIGNOR, TRRUST, DoRothEA confidence D; PMID 17187826]
- TFAP2C (Transcription factor AP-2 gamma) induces transcription of [this gene product] [PAZAR, SIGNOR, TRRUST, DoRothEA confidence A; PMID 17187826]
- hsa-miR-199a-5p targets the mRNA of [this gene product] [miRTarBase; PMID 23060436]
- Binding partners, no direction known: COPS6 [HPRD, SPIKE; PMID 16169070]; EEF1A1 [HPRD, SPIKE; PMID 16169070]; ENOX1 [HPRD, SPIKE; PMID 16189514]; ERG28 [HPRD, SPIKE; PMID 16169070]; IGSF21 [HPRD, SPIKE; PMID 16169070, 17145710]; LRIF1 [HPRD, SPIKE; PMID 16169070]; SETDB1 [HPRD, SPIKE; PMID 16169070]; SULT2B1 [HPRD, SPIKE; PMID 16189514]; TP53 [HPRD, SPIKE; PMID 16169070, 16713569]; UNC119 [HPRD, SPIKE; PMID 16169070]

Intercellular roles and location: intracellular

Target: SULT1E1
Identifier: P49888
Protein name: Sulfotransferase 1E1